Pathway: pentose and glucuronate interconversion
Organism: Levilactobacillus brevis (strain ATCC 367 / BCRC 12310 / CIP 105137 / JCM 1170 / LMG 11437 / NCIMB 947 / NCTC 947) (Lactobacillus brevis)

Class: Carbohydrate metabolism

Member: Mannonate dehydratase, gene uxuA (LVIS_0146), UniProt Q03U06, EC 4.2.1.8
  D-mannonate = 2-dehydro-3-deoxy-D-gluconate + H2O [RHEA:20097]
  Cofactors: Fe(2+), Mn(2+)
  Evidence for the pathway: by sequence model
